microRNA: hsa-miR-3909
Species: Homo sapiens
Database: miRTarBase
Content: experimentally tested microRNA to target interactions; genes are those of the organism named

Weak evidence from CLASH, PMID 23622248 (5):
- PLEKHM1 (pleckstrin homology and RUN domain containing M1)
- CARHSP1 (calcium regulated heat stable protein 1)
- H3C2 (H3 clustered histone 2)
- DLGAP4 (DLG associated protein 4)
- H3C1 (H3 clustered histone 1)

Weak evidence from HITS-CLIP, PMID 19536157 (15):
- CDS2 (CDP-diacylglycerol synthase 2)
- FNBP4 (formin binding protein 4)
- GCK (glucokinase)
- GMPR (guanosine monophosphate reductase)
- H2BC5 (H2B clustered histone 5)
- KCNJ10 (potassium inwardly rectifying channel subfamily J member 10)
- LCOR (ligand dependent nuclear receptor corepressor)
- LINC03040 (long independently transcribed non-coding RNA 3040)
- NPVF (neuropeptide VF precursor)
- SAMD4A (sterile alpha motif domain containing 4A)
- TNFRSF1B (TNF receptor superfamily member 1B)
- TP53INP2 (tumor protein p53 inducible nuclear protein 2)
- TRIP11 (thyroid hormone receptor interactor 11)
- UBD (ubiquitin like modifier D)
- ZNF154 (zinc finger protein 154)

Weak evidence from HITS-CLIP, PMID 23313552 (1):
CEMIP2

Weak evidence from HITS-CLIP, PMID 23824327 (33):
- FOXE1 (forkhead box E1)
- LINC00598 (long independently transcribed non-coding RNA 598)
- VDAC2 (voltage dependent anion channel 2)
- VWA1 (von Willebrand factor A domain containing 1)
- NDUFA10 (NADH:ubiquinone oxidoreductase subunit A10)
- UBXN2A (UBX domain protein 2A)
- DIP2C (DIP2 acetate--CoA ligase C (putative))
- ELOC (elongin C)
- SERPINA3 (serpin family A member 3)
- ZNF281 (zinc finger protein 281)
- FAHD2A (fumarylacetoacetate hydrolase domain containing 2A)
- GLIS3 (GLIS family zinc finger 3)
- C15orf40 (chromosome 15 open reading frame 40)
- KLHL21 (kelch like family member 21)
- B3GNT6 (UDP-GlcNAc:betaGal beta-1,3-N-acetylglucosaminyltransferase 6)
- WDFY2 (WD repeat and FYVE domain containing 2)
- FGD1 (FYVE, RhoGEF and PH domain containing 1)
- RAB43 (RAB43, member RAS oncogene family)
- GATD3 (glutamine amidotransferase class 1 domain containing 3)
- URGCP-MRPS24 (URGCP-MRPS24 readthrough)
- CCBE1 (collagen and calcium binding EGF domains 1)
- TRIB1 (tribbles pseudokinase 1)
- CBY3 (chibby family member 3)
- C1orf115 (chromosome 1 open reading frame 115)
- POU3F1 (POU class 3 homeobox 1)
- MCU (mitochondrial calcium uniporter)
- ZMAT3 (zinc finger matrin-type 3)
- PTGFRN (prostaglandin F2 receptor inhibitor)
- TTYH3 (tweety family member 3)
- ANTXR1 (ANTXR cell adhesion molecule 1)
- LIPC (lipase C, hepatic type)
- MVB12B (multivesicular body subunit 12B)
- ATP2B3 (ATPase plasma membrane Ca2+ transporting 3)

Weak evidence from HITS-CLIP, PMID 27418678 (1):
- RGS16 (regulator of G protein signaling 16)

Weak evidence from HITS-CLIP, PMID 28735896 (3):
- P2RY11 (purinergic receptor P2Y11)
- PTPRT (protein tyrosine phosphatase receptor type T)
- DR1 (down-regulator of transcription 1)

Weak evidence from PAR-CLIP, PMID 20371350 (2):
- MMAB (metabolism of cobalamin associated B)
- SIVA1 (SIVA1 apoptosis inducing factor)

Weak evidence from PAR-CLIP, PMID 21572407 (6):
SLC1A5, NHS, ING1, PRDM4, RB1, WIPI2

Weak evidence from PAR-CLIP, PMID 22012620 (3):
CSNK2A1, GTPBP10, ZNF678

Weak evidence from PAR-CLIP, PMID 22291592 (1):
MC2R

Weak evidence from PAR-CLIP, PMID 23592263 (1):
ADRB1

Weak evidence from PAR-CLIP, PMID 26701625 (5):
- CAPN15 (calpain 15)
- PKM (pyruvate kinase M1/2)
- PKMYT1 (protein kinase, membrane associated tyrosine/threonine 1)
- CSTPP1 (centriolar satellite-associated tubulin polyglutamylase complex regulator 1)
- HDGF (heparin binding growth factor)

Weak evidence from PAR-CLIP, PMID 27292025 (5):
- ANGEL2 (angel homolog 2)
- ESS2 (ess-2 spliceosome associated protein)
- NR3C1 (nuclear receptor subfamily 3 group C member 1)
- OLFML2A (olfactomedin like 2A)
- PMEPA1 (prostate transmembrane protein, androgen induced 1)
